Left side:
- an N(4)-{alpha-Neu5Ac-(2->3)-beta-D-Gal-(1->4)-beta-D-GlcNAc-(1->2)-alpha-D-Man-(1->3)-[beta-D-GlcNAc-(1->2)-alpha-D-Man-(1->6)]-beta-D-Man-(1->4)-beta-D-GlcNAc-(1->4)-[alpha-L-Fuc-(1->6)]-beta-D-GlcNAc}-L-asparaginyl-[protein]: GENERIC:20553; reactive part an N(4)-{alpha-Neu5Ac-(2->3)-beta-D-Gal-(1->4)-beta-D-GlcNAc-(1->2)-alpha-D-Man-(1->3)-[beta-D-GlcNAc-(1->2)-alpha-D-Man-(1->6)]-beta-D-Man-(1->4)-beta-D-GlcNAc-(1->4)-[alpha-L-Fuc-(1->6)]-beta-D-GlcNAc}-L-Asn residue (CHEBI:234314)
- UDP-alpha-D-galactose [UDP-α-D-galactose(2−)]: CHEBI:66914; formula C15H22N2O17P2, charge -2; SMILES O=c1ccn([C@@H]2O[C@H](COP(=O)([O-])OP(=O)([O-])O[C@H]3O[C@H](CO)[C@H](O)[C@H](O)[C@H]3O)[C@@H](O)[C@H]2O)c(=O)[nH]1
Right side:
- an N(4)-{alpha-Neu5Ac-(2->3)-beta-D-Gal-(1->4)-beta-D-GlcNAc-(1->2)-alpha-D-Man-(1->3)-[beta-D-Gal-(1->4)-beta-D-GlcNAc-(1->2)-alpha-D-Man-(1->6)]-beta-D-Man-(1->4)-beta-D-GlcNAc-(1->4)-[alpha-L-Fuc-(1->6)]-beta-D-GlcNAc}-L-asparaginyl-[protein]: GENERIC:20554; reactive part an N(4)-{alpha-Neu5Ac-(2->3)-beta-D-Gal-(1->4)-beta-D-GlcNAc-(1->2)-alpha-D-Man-(1->3)-[beta-D-Gal-(1->4)-beta-D-GlcNAc-(1->2)-alpha-D-Man-(1->6)]-beta-D-Man-(1->4)-beta-D-GlcNAc-(1->4)-[alpha-L-Fuc-(1->6)]-beta-D-GlcNAc}-L-Asn residue (CHEBI:234315)
- UDP [UDP(3−)]: CHEBI:58223; formula C9H11N2O12P2, charge -3; SMILES O=c1ccn([C@@H]2O[C@H](COP(=O)([O-])OP(=O)([O-])[O-])[C@@H](O)[C@H]2O)c(=O)[nH]1
- H(+) [hydron]: CHEBI:15378; formula H, charge 1; SMILES [H+]
Reaction SMILES (left to right): *N[C@@H](CC(=O)N[C@@H]1O[C@H](CO[C@]2([H])O[C@@H](C)[C@@H](O)[C@@H](O)[C@@H]2O)[C@@H](O[C@@H]2O[C@H](CO)[C@@H](O[C@@H]3O[C@H](CO[C@H]4O[C@H](CO)[C@@H](O)[C@H](O)[C@@H]4O[C@@H]4O[C@H](CO)[C@@H](O)[C@H](O)[C@H]4NC(C)=O)[C@@H](O)[C@H](O[C@H]4O[C@H](CO)[C@@H](O)[C@H](O)[C@@H]4O[C@@H]4O[C@H](CO)[C@@H](O[C@@H]5O[C@H](CO)[C@H](O)[C@H](O[C@]6(C(=O)[O-])C[C@H](O)[C@@H](NC(C)=O)[C@]([H])([C@H](O)[C@H](O)CO)O6)[C@H]5O)[C@H](O)[C@H]4NC(C)=O)[C@@H]3O)[C@H](O)[C@H]2NC(C)=O)[C@H](O)[C@H]1NC(C)=O)C(*)=O.O=C1C=CN([C@@H]2O[C@H](COP(=O)([O-])OP(=O)([O-])O[C@H]3O[C@H](CO)[C@H](O)[C@H](O)[C@H]3O)[C@@H](O)[C@H]2O)C(=O)N1>>*N[C@@H](CC(=O)N[C@@H]1O[C@H](CO[C@]2([H])O[C@@H](C)[C@@H](O)[C@@H](O)[C@@H]2O)[C@@H](O[C@@H]2O[C@H](CO)[C@@H](O[C@@H]3O[C@H](CO[C@H]4O[C@H](CO)[C@@H](O)[C@H](O)[C@@H]4O[C@@H]4O[C@H](CO)[C@@H](O[C@@H]5O[C@H](CO)[C@H](O)[C@H](O)[C@H]5O)[C@H](O)[C@H]4NC(C)=O)[C@@H](O)[C@H](O[C@H]4O[C@H](CO)[C@@H](O)[C@H](O)[C@@H]4O[C@@H]4O[C@H](CO)[C@@H](O[C@@H]5O[C@H](CO)[C@H](O)[C@H](O[C@]6(C(=O)[O-])C[C@H](O)[C@@H](NC(C)=O)[C@]([H])([C@H](O)[C@H](O)CO)O6)[C@H]5O)[C@H](O)[C@H]4NC(C)=O)[C@@H]3O)[C@H](O)[C@H]2NC(C)=O)[C@H](O)[C@H]1NC(C)=O)C(*)=O.O=C1C=CN([C@@H]2O[C@H](COP(=O)([O-])OP(=O)([O-])[O-])[C@@H](O)[C@H]2O)C(=O)N1.[H+]
Status: approved, chemically balanced.

Enzymes curated in Swiss-Prot (4 proteins, 4 organisms):
- Homo sapiens (Human): B4GALT1, Beta-1,4-galactosyltransferase 1 (P15291; physiological direction left-to-right; experimental; PMID:37632720)
- Bos taurus (Bovine): B4GALT1, Beta-1,4-galactosyltransferase 1 (P08037; physiological direction left-to-right; by similarity)
- Mus musculus (Mouse): B4galt1, Beta-1,4-galactosyltransferase 1 (P15535; physiological direction left-to-right; by similarity)
- Rattus norvegicus (Rat): B4galt1, Beta-1,4-galactosyltransferase 1 (P80225; physiological direction left-to-right; by similarity)

Literature: PMID:37632720

These participants make up RHEA:85271: an N(4)-{alpha-Neu5Ac-(2->3)-beta-D-Gal-(1->4)-beta-D-GlcNAc-(1->2)-alpha-D-Man-(1->3)-[beta-D-GlcNAc-(1->2)-alpha-D-Man-(1->6)]-beta-D-Man-(1->4)-beta-D-GlcNAc-(1->4)-[alpha-L-Fuc-(1->6)]-beta-D-GlcNAc}-L-asparaginyl-[protein] + UDP-alpha-D-galactose = an N(4)-{alpha-Neu5Ac-(2->3)-beta-D-Gal-(1->4)-beta-D-GlcNAc-(1->2)-alpha-D-Man-(1->3)-[beta-D-Gal-(1->4)-beta-D-GlcNAc-(1->2)-alpha-D-Man-(1->6)]-beta-D-Man-(1->4)-beta-D-GlcNAc-(1->4)-[alpha-L-Fuc-(1->6)]-beta-D-GlcNAc}-L-asparaginyl-[protein] + UDP + H(+)
